UROC1 (Homo sapiens): relations recorded in Recon X
Pathway Commons derived these pairs by rule from the database's reactions. Any PMIDs belong to those reactions, and may not test the pair.

UROC1 catalyses a step that follows the step catalysed by HAL [PMID 8530107, 15221005, 15806399, 19304569].
UROC1 controls consumption of trans-urocanate [PMID 19304569].
UROC1 controls production of 5-(2-carboxylatoethyl)-4-oxo-4,5-dihydro-1H-imidazol-5-ide.